Glycerolipid metabolism in Chlamydomonas reinhardtii (part 1 of 4)
Subsystem of iRC1080, a genome-scale metabolic model of Chlamydomonas reinhardtii. It holds 348 reactions and 49 genes.

1. Alcohol dehydrogenase (glycerol) (ALCD19), EC 1.1.1.72, 1.1.1.21
   D-Glyceraldehyde + H+ + NADH ⇌ Glycerol + NAD+  (cytosol)
   Genes: CRv4_Au5_s2_g9414_t1

2. Alcohol dehydrogenase  glycerol  NADP (ALCD19y), EC 1.1.1.372, 1.1.1.72, 1.1.1.21, 1.1.1.2
   D-Glyceraldehyde + H+ + NADPH ⇌ Glycerol + NADP+  (cytosol)
   Genes: CRv4_Au5_s2_g9414_t1

3. Glycerol kinase (GLYK), EC 2.7.1.30
   ATP + Glycerol → ADP + Glycerol 3-phosphate + H+  (cytosol)
   Genes: CRv4_Au5_s4_g11760_t1

4. Glycerol-3-phosphate: acyl-coa acyltransferase (16:0) (G3PAT160_1), EC 2.3.1.15
   Glycerol 3-phosphate + Palmitoyl-CoA (n-C16:0CoA) → 1-hexadecanoyl-sn-glycerol 3-phosphate + CoA  (cytosol)
   Genes: CRv4_Au5_s6_g12863_t1

5. 1-hexadecanoyl-sn-glycerol 3-phosphate O-acyltransferase ((11Z)-C18:1) (CoA substrate) (AGPATCOA16018111Z)
   1-hexadecanoyl-sn-glycerol 3-phosphate + (11Z)-octadecenoyl-coa → CoA + 1-hexadecanoyl,2-(11Z)-octadecenoyl-sn-glycerol 3-phosphate  (cytosol)
   Genes: CRv4_Au5_s2_g9504_t1

6. Phosphatidate phosphatase (16:0/18:1(11Z)) (PAPA16018111Z)
   H2O + 1-hexadecanoyl,2-(11Z)-octadecenoyl-sn-glycerol 3-phosphate → 1,2-Diacyl-sn-glycerol (1-hexadecanoyl,2-(11Z)-octadecenoyl, 16:0/18:1(11Z)) + Phosphate  (cytosol)

7. Acyl-CoA: diacylglycerol acyltransferase (16:0) (ACOADAGAT16018111Z160)
   1,2-Diacyl-sn-glycerol (1-hexadecanoyl,2-(11Z)-octadecenoyl, 16:0/18:1(11Z)) + Palmitoyl-CoA (n-C16:0CoA) → CoA + Triacylglycerol (16:0/18:1(11Z)/16:0)  (cytosol)
   Genes: CRv4_Au5_s1_g1886_t1 or CRv4_Au5_s12_g4218_t1 or CRv4_Au5_s3_g11242_t1

8. Triacylglycerol acylhydrolase (16:0/18:1(11Z)/16:0) (TAGAH16018111Z160)
   H2O + Triacylglycerol (16:0/18:1(11Z)/16:0) → 1,2-Diacyl-sn-glycerol (1-hexadecanoyl,2-(11Z)-octadecenoyl, 16:0/18:1(11Z)) + H+ + Hexadecanoate (n-C16:0)  (cytosol)
   Genes: CRv4_Au5_s1_g1020_t1 or CRv4_Au5_s1_g2116_t1 or CRv4_Au5_s14_g5292_t1 or CRv4_Au5_s14_g5372_t1 or CRv4_Au5_s2_g9351_t1 or CRv4_Au5_s3_g11014_t1 or CRv4_Au5_s5_g12039_t1 or CRv4_Au5_s6_g12901_t1 or CRv4_Au5_s7_g13939_t1 or CRv4_Au5_s27_g10015_t1

9. Acyl-CoA: diacylglycerol acyltransferase (18:0) (ACOADAGAT16018111Z180)
   1,2-Diacyl-sn-glycerol (1-hexadecanoyl,2-(11Z)-octadecenoyl, 16:0/18:1(11Z)) + Octadecanoyl-coa → CoA + Triacylglycerol (16:0/18:1(11Z)/18:0)  (cytosol)
   Genes: CRv4_Au5_s1_g1886_t1 or CRv4_Au5_s12_g4218_t1 or CRv4_Au5_s3_g11242_t1

10. Triacylglycerol acylhydrolase (16:0/18:1(11Z)/18:0) (TAGAH16018111Z180)
   H2O + Triacylglycerol (16:0/18:1(11Z)/18:0) → 1,2-Diacyl-sn-glycerol (1-hexadecanoyl,2-(11Z)-octadecenoyl, 16:0/18:1(11Z)) + H+ + Octadecanoate (n-C18:0)  (cytosol)
   Genes: CRv4_Au5_s1_g1020_t1 or CRv4_Au5_s1_g2116_t1 or CRv4_Au5_s14_g5292_t1 or CRv4_Au5_s14_g5372_t1 or CRv4_Au5_s2_g9351_t1 or CRv4_Au5_s3_g11014_t1 or CRv4_Au5_s5_g12039_t1 or CRv4_Au5_s6_g12901_t1 or CRv4_Au5_s7_g13939_t1 or CRv4_Au5_s27_g10015_t1

11. Acyl-CoA: diacylglycerol acyltransferase (18:1(11Z)) (ACOADAGAT16018111Z18111Z)
   1,2-Diacyl-sn-glycerol (1-hexadecanoyl,2-(11Z)-octadecenoyl, 16:0/18:1(11Z)) + (11Z)-octadecenoyl-coa → CoA + Triacylglycerol (16:0/18:1(11Z)/18:1(11Z))  (cytosol)
   Genes: CRv4_Au5_s1_g1886_t1 or CRv4_Au5_s12_g4218_t1 or CRv4_Au5_s3_g11242_t1

12. Triacylglycerol acylhydrolase (16:0/18:1(11Z)/18:1(11Z)) (TAGAH16018111Z18111Z)
   H2O + Triacylglycerol (16:0/18:1(11Z)/18:1(11Z)) → 1,2-Diacyl-sn-glycerol (1-hexadecanoyl,2-(11Z)-octadecenoyl, 16:0/18:1(11Z)) + H+ + Octadecenoate (n-C18:1)  (cytosol)
   Genes: CRv4_Au5_s1_g1020_t1 or CRv4_Au5_s1_g2116_t1 or CRv4_Au5_s14_g5292_t1 or CRv4_Au5_s14_g5372_t1 or CRv4_Au5_s2_g9351_t1 or CRv4_Au5_s3_g11014_t1 or CRv4_Au5_s5_g12039_t1 or CRv4_Au5_s6_g12901_t1 or CRv4_Au5_s7_g13939_t1 or CRv4_Au5_s27_g10015_t1

13. Acyl-CoA: diacylglycerol acyltransferase (18:1(9Z)) (ACOADAGAT16018111Z1819Z)
   1,2-Diacyl-sn-glycerol (1-hexadecanoyl,2-(11Z)-octadecenoyl, 16:0/18:1(11Z)) + (9Z)-octadecenoyl-coa → CoA + Triacylglycerol (16:0/18:1(11Z)/18:1(9Z))  (cytosol)
   Genes: CRv4_Au5_s1_g1886_t1 or CRv4_Au5_s12_g4218_t1 or CRv4_Au5_s3_g11242_t1

14. Triacylglycerol acylhydrolase (16:0/18:1(11Z)/18:1(9Z)) (TAGAH16018111Z1819Z)
   H2O + Triacylglycerol (16:0/18:1(11Z)/18:1(9Z)) → 1,2-Diacyl-sn-glycerol (1-hexadecanoyl,2-(11Z)-octadecenoyl, 16:0/18:1(11Z)) + H+ + Octadecenoate (18:1(9Z))  (cytosol)
   Genes: CRv4_Au5_s1_g1020_t1 or CRv4_Au5_s1_g2116_t1 or CRv4_Au5_s14_g5292_t1 or CRv4_Au5_s14_g5372_t1 or CRv4_Au5_s2_g9351_t1 or CRv4_Au5_s3_g11014_t1 or CRv4_Au5_s5_g12039_t1 or CRv4_Au5_s6_g12901_t1 or CRv4_Au5_s7_g13939_t1 or CRv4_Au5_s27_g10015_t1

15. Acyl-CoA: diacylglycerol acyltransferase (18:3(5Z,9Z,12Z)) (ACOADAGAT16018111Z1835Z9Z12Z)
   1,2-Diacyl-sn-glycerol (1-hexadecanoyl,2-(11Z)-octadecenoyl, 16:0/18:1(11Z)) + Pinolenyl-coa → CoA + Triacylglycerol (16:0/18:1(11Z)/18:3(5Z,9Z,12Z))  (cytosol)
   Genes: CRv4_Au5_s1_g1886_t1 or CRv4_Au5_s12_g4218_t1 or CRv4_Au5_s3_g11242_t1

16. Triacylglycerol acylhydrolase (16:0/18:1(11Z)/18:3(5Z,9Z,12Z)) (TAGAH16018111Z1835Z9Z12Z)
   H2O + Triacylglycerol (16:0/18:1(11Z)/18:3(5Z,9Z,12Z)) → 1,2-Diacyl-sn-glycerol (1-hexadecanoyl,2-(11Z)-octadecenoyl, 16:0/18:1(11Z)) + H+ + Pinolenic acid (18:3(5Z,9Z,12Z))  (cytosol)
   Genes: CRv4_Au5_s1_g1020_t1 or CRv4_Au5_s1_g2116_t1 or CRv4_Au5_s14_g5292_t1 or CRv4_Au5_s14_g5372_t1 or CRv4_Au5_s2_g9351_t1 or CRv4_Au5_s3_g11014_t1 or CRv4_Au5_s5_g12039_t1 or CRv4_Au5_s6_g12901_t1 or CRv4_Au5_s7_g13939_t1 or CRv4_Au5_s27_g10015_t1

17. Acyl-CoA: diacylglycerol acyltransferase (18:4(5Z,9Z,12Z,15Z)) (ACOADAGAT16018111Z1845Z9Z12Z15Z)
   1,2-Diacyl-sn-glycerol (1-hexadecanoyl,2-(11Z)-octadecenoyl, 16:0/18:1(11Z)) + Coniferonyl-coa → CoA + Triacylglycerol (16:0/18:1(11Z)/18:4(5Z,9Z,12Z,15Z))  (cytosol)
   Genes: CRv4_Au5_s1_g1886_t1 or CRv4_Au5_s12_g4218_t1 or CRv4_Au5_s3_g11242_t1

18. Triacylglycerol acylhydrolase (16:0/18:1(11Z)/18:4(5Z,9Z,12Z,15Z)) (TAGAH16018111Z1845Z9Z12Z15Z)
   H2O + Triacylglycerol (16:0/18:1(11Z)/18:4(5Z,9Z,12Z,15Z)) → 1,2-Diacyl-sn-glycerol (1-hexadecanoyl,2-(11Z)-octadecenoyl, 16:0/18:1(11Z)) + Coniferonic acid (18:4(5Z,9Z,12Z,15Z))  (cytosol)
   Genes: CRv4_Au5_s1_g1020_t1 or CRv4_Au5_s1_g2116_t1 or CRv4_Au5_s14_g5292_t1 or CRv4_Au5_s14_g5372_t1 or CRv4_Au5_s2_g9351_t1 or CRv4_Au5_s3_g11014_t1 or CRv4_Au5_s5_g12039_t1 or CRv4_Au5_s6_g12901_t1 or CRv4_Au5_s7_g13939_t1 or CRv4_Au5_s27_g10015_t1

19. Diacylglycerol kinase (16:0/18:1(11Z)) (DAGK16018111Z)
   1,2-Diacyl-sn-glycerol (1-hexadecanoyl,2-(11Z)-octadecenoyl, 16:0/18:1(11Z)) + ATP → ADP + H+ + 1-hexadecanoyl,2-(11Z)-octadecenoyl-sn-glycerol 3-phosphate  (cytosol)
   Genes: CRv4_Au5_s7_g13684_t1

20. Phospholipid: diacylglycerol acyltransferase (18:1(11Z)) (PLDAGAT1819Z1819Z18111Z1)
   1,2-Diacyl-sn-glycerol (1,2-di-(9Z)-octadecenoyl, 18:1(9Z)/18:1(9Z)) + 1-hexadecanoyl,2-(11Z)-octadecenoyl-sn-glycerol 3-phosphate → 1-hexadecanoyl-sn-glycerol 3-phosphate + Triacylglycerol (18:1(9Z)/18:1(9Z)/18:1(11Z))  (cytosol)
   Genes: CRv4_Au5_s2_g8928_t1

21. 1-hexadecanoyl-sn-glycerol 3-phosphate O-acyltransferase ((9Z)-C18:1) (CoA substrate) (AGPATCOA1601819Z)
   1-hexadecanoyl-sn-glycerol 3-phosphate + (9Z)-octadecenoyl-coa → CoA + 1-hexadecanoyl,2-(9Z)-octadecenoyl-sn-glycerol 3-phosphate  (cytosol)
   Genes: CRv4_Au5_s2_g9504_t1

22. Phosphatidate phosphatase (16:0/18:1(9Z)) (PAPA1601819Z)
   H2O + 1-hexadecanoyl,2-(9Z)-octadecenoyl-sn-glycerol 3-phosphate → 1,2-Diacyl-sn-glycerol (1-hexadecanoyl,2-(9Z)-octadecenoyl, 16:0/18:1(9Z)) + Phosphate  (cytosol)

23. Acyl-CoA: diacylglycerol acyltransferase (18:3(5Z,9Z,12Z)) (ACOADAGAT1601819Z1835Z9Z12Z)
   1,2-Diacyl-sn-glycerol (1-hexadecanoyl,2-(9Z)-octadecenoyl, 16:0/18:1(9Z)) + Pinolenyl-coa → CoA + Triacylglycerol (16:0/18:1(9Z)/18:3(5Z,9Z,12Z))  (cytosol)
   Genes: CRv4_Au5_s1_g1886_t1 or CRv4_Au5_s12_g4218_t1 or CRv4_Au5_s3_g11242_t1

24. Triacylglycerol acylhydrolase (16:0/18:1(9Z)/18:3(5Z,9Z,12Z)) (TAGAH1601819Z1835Z9Z12Z)
   H2O + Triacylglycerol (16:0/18:1(9Z)/18:3(5Z,9Z,12Z)) → 1,2-Diacyl-sn-glycerol (1-hexadecanoyl,2-(9Z)-octadecenoyl, 16:0/18:1(9Z)) + H+ + Pinolenic acid (18:3(5Z,9Z,12Z))  (cytosol)
   Genes: CRv4_Au5_s1_g1020_t1 or CRv4_Au5_s1_g2116_t1 or CRv4_Au5_s14_g5292_t1 or CRv4_Au5_s14_g5372_t1 or CRv4_Au5_s2_g9351_t1 or CRv4_Au5_s3_g11014_t1 or CRv4_Au5_s5_g12039_t1 or CRv4_Au5_s6_g12901_t1 or CRv4_Au5_s7_g13939_t1 or CRv4_Au5_s27_g10015_t1

25. Acyl-CoA: diacylglycerol acyltransferase (16:0) (ACOADAGAT1601819Z160)
   1,2-Diacyl-sn-glycerol (1-hexadecanoyl,2-(9Z)-octadecenoyl, 16:0/18:1(9Z)) + Palmitoyl-CoA (n-C16:0CoA) → CoA + Triacylglycerol (16:0/18:1(9Z)/16:0)  (cytosol)
   Genes: CRv4_Au5_s1_g1886_t1 or CRv4_Au5_s12_g4218_t1 or CRv4_Au5_s3_g11242_t1

26. Triacylglycerol acylhydrolase (16:0/18:1(9Z)/16:0) (TAGAH1601819Z160)
   H2O + Triacylglycerol (16:0/18:1(9Z)/16:0) → 1,2-Diacyl-sn-glycerol (1-hexadecanoyl,2-(9Z)-octadecenoyl, 16:0/18:1(9Z)) + H+ + Hexadecanoate (n-C16:0)  (cytosol)
   Genes: CRv4_Au5_s1_g1020_t1 or CRv4_Au5_s1_g2116_t1 or CRv4_Au5_s14_g5292_t1 or CRv4_Au5_s14_g5372_t1 or CRv4_Au5_s2_g9351_t1 or CRv4_Au5_s3_g11014_t1 or CRv4_Au5_s5_g12039_t1 or CRv4_Au5_s6_g12901_t1 or CRv4_Au5_s7_g13939_t1 or CRv4_Au5_s27_g10015_t1

27. Acyl-CoA: diacylglycerol acyltransferase (18:0) (ACOADAGAT1601819Z180)
   1,2-Diacyl-sn-glycerol (1-hexadecanoyl,2-(9Z)-octadecenoyl, 16:0/18:1(9Z)) + Octadecanoyl-coa → CoA + Triacylglycerol (16:0/18:1(9Z)/18:0)  (cytosol)
   Genes: CRv4_Au5_s1_g1886_t1 or CRv4_Au5_s12_g4218_t1 or CRv4_Au5_s3_g11242_t1

28. Triacylglycerol acylhydrolase (16:0/18:1(9Z)/18:0) (TAGAH1601819Z180)
   H2O + Triacylglycerol (16:0/18:1(9Z)/18:0) → 1,2-Diacyl-sn-glycerol (1-hexadecanoyl,2-(9Z)-octadecenoyl, 16:0/18:1(9Z)) + H+ + Octadecanoate (n-C18:0)  (cytosol)
   Genes: CRv4_Au5_s1_g1020_t1 or CRv4_Au5_s1_g2116_t1 or CRv4_Au5_s14_g5292_t1 or CRv4_Au5_s14_g5372_t1 or CRv4_Au5_s2_g9351_t1 or CRv4_Au5_s3_g11014_t1 or CRv4_Au5_s5_g12039_t1 or CRv4_Au5_s6_g12901_t1 or CRv4_Au5_s7_g13939_t1 or CRv4_Au5_s27_g10015_t1

29. Acyl-CoA: diacylglycerol acyltransferase (18:1(11Z)) (ACOADAGAT1601819Z18111Z)
   1,2-Diacyl-sn-glycerol (1-hexadecanoyl,2-(9Z)-octadecenoyl, 16:0/18:1(9Z)) + (11Z)-octadecenoyl-coa → CoA + Triacylglycerol (16:0/18:1(9Z)/18:1(11Z))  (cytosol)
   Genes: CRv4_Au5_s1_g1886_t1 or CRv4_Au5_s12_g4218_t1 or CRv4_Au5_s3_g11242_t1

30. Triacylglycerol acylhydrolase (16:0/18:1(9Z)/18:1(11Z)) (TAGAH1601819Z18111Z)
   H2O + Triacylglycerol (16:0/18:1(9Z)/18:1(11Z)) → 1,2-Diacyl-sn-glycerol (1-hexadecanoyl,2-(9Z)-octadecenoyl, 16:0/18:1(9Z)) + H+ + Octadecenoate (n-C18:1)  (cytosol)
   Genes: CRv4_Au5_s1_g1020_t1 or CRv4_Au5_s1_g2116_t1 or CRv4_Au5_s14_g5292_t1 or CRv4_Au5_s14_g5372_t1 or CRv4_Au5_s2_g9351_t1 or CRv4_Au5_s3_g11014_t1 or CRv4_Au5_s5_g12039_t1 or CRv4_Au5_s6_g12901_t1 or CRv4_Au5_s7_g13939_t1 or CRv4_Au5_s27_g10015_t1

31. Acyl-CoA: diacylglycerol acyltransferase (18:1(9Z)) (ACOADAGAT1601819Z1819Z)
   1,2-Diacyl-sn-glycerol (1-hexadecanoyl,2-(9Z)-octadecenoyl, 16:0/18:1(9Z)) + (9Z)-octadecenoyl-coa → CoA + Triacylglycerol (16:0/18:1(9Z)/18:1(9Z))  (cytosol)
   Genes: CRv4_Au5_s1_g1886_t1 or CRv4_Au5_s12_g4218_t1 or CRv4_Au5_s3_g11242_t1

32. Triacylglycerol acylhydrolase (16:0/18:1(9Z)/18:1(9Z)) (TAGAH1601819Z1819Z)
   H2O + Triacylglycerol (16:0/18:1(9Z)/18:1(9Z)) → 1,2-Diacyl-sn-glycerol (1-hexadecanoyl,2-(9Z)-octadecenoyl, 16:0/18:1(9Z)) + H+ + Octadecenoate (18:1(9Z))  (cytosol)
   Genes: CRv4_Au5_s1_g1020_t1 or CRv4_Au5_s1_g2116_t1 or CRv4_Au5_s14_g5292_t1 or CRv4_Au5_s14_g5372_t1 or CRv4_Au5_s2_g9351_t1 or CRv4_Au5_s3_g11014_t1 or CRv4_Au5_s5_g12039_t1 or CRv4_Au5_s6_g12901_t1 or CRv4_Au5_s7_g13939_t1 or CRv4_Au5_s27_g10015_t1

33. Acyl-CoA: diacylglycerol acyltransferase (18:4(5Z,9Z,12Z,15Z)) (ACOADAGAT1601819Z1845Z9Z12Z15Z)
   1,2-Diacyl-sn-glycerol (1-hexadecanoyl,2-(9Z)-octadecenoyl, 16:0/18:1(9Z)) + Coniferonyl-coa → CoA + Triacylglycerol (16:0/18:1(9Z)/18:4(5Z,9Z,12Z,15Z))  (cytosol)
   Genes: CRv4_Au5_s1_g1886_t1 or CRv4_Au5_s12_g4218_t1 or CRv4_Au5_s3_g11242_t1

34. Triacylglycerol acylhydrolase (16:0/18:1(9Z)/18:4(5Z,9Z,12Z,15Z)) (TAGAH1601819Z1845Z9Z12Z15Z)
   H2O + Triacylglycerol (16:0/18:1(9Z)/18:4(5Z,9Z,12Z,15Z)) → 1,2-Diacyl-sn-glycerol (1-hexadecanoyl,2-(9Z)-octadecenoyl, 16:0/18:1(9Z)) + Coniferonic acid (18:4(5Z,9Z,12Z,15Z))  (cytosol)
   Genes: CRv4_Au5_s1_g1020_t1 or CRv4_Au5_s1_g2116_t1 or CRv4_Au5_s14_g5292_t1 or CRv4_Au5_s14_g5372_t1 or CRv4_Au5_s2_g9351_t1 or CRv4_Au5_s3_g11014_t1 or CRv4_Au5_s5_g12039_t1 or CRv4_Au5_s6_g12901_t1 or CRv4_Au5_s7_g13939_t1 or CRv4_Au5_s27_g10015_t1

35. Diacylglycerol kinase (16:0/18:1(9Z)) (DAGK1601819Z)
   1,2-Diacyl-sn-glycerol (1-hexadecanoyl,2-(9Z)-octadecenoyl, 16:0/18:1(9Z)) + ATP → ADP + H+ + 1-hexadecanoyl,2-(9Z)-octadecenoyl-sn-glycerol 3-phosphate  (cytosol)
   Genes: CRv4_Au5_s7_g13684_t1

36. Phospholipid: diacylglycerol acyltransferase (18:1(9Z)) (PLDAGAT16018111Z1819Z1)
   1,2-Diacyl-sn-glycerol (1-hexadecanoyl,2-(11Z)-octadecenoyl, 16:0/18:1(11Z)) + 1-hexadecanoyl,2-(9Z)-octadecenoyl-sn-glycerol 3-phosphate → 1-hexadecanoyl-sn-glycerol 3-phosphate + Triacylglycerol (16:0/18:1(11Z)/18:1(9Z))  (cytosol)
   Genes: CRv4_Au5_s2_g8928_t1

37. Phospholipid: diacylglycerol acyltransferase (18:1(9Z)) (PLDAGAT1601819Z1819Z1)
   1,2-Diacyl-sn-glycerol (1-hexadecanoyl,2-(9Z)-octadecenoyl, 16:0/18:1(9Z)) + 1-hexadecanoyl,2-(9Z)-octadecenoyl-sn-glycerol 3-phosphate → 1-hexadecanoyl-sn-glycerol 3-phosphate + Triacylglycerol (16:0/18:1(9Z)/18:1(9Z))  (cytosol)
   Genes: CRv4_Au5_s2_g8928_t1

38. Phospholipid: diacylglycerol acyltransferase (18:1(9Z)) (PLDAGAT1801819Z1819Z1)
   1,2-Diacyl-sn-glycerol (1-octadecanoyl,2-(9Z)-octadecenoyl, 18:0/18:1(9Z)) + 1-hexadecanoyl,2-(9Z)-octadecenoyl-sn-glycerol 3-phosphate → 1-hexadecanoyl-sn-glycerol 3-phosphate + Triacylglycerol (18:0/18:1(9Z)/18:1(9Z))  (cytosol)
   Genes: CRv4_Au5_s2_g8928_t1

39. Triacylglycerol acylhydrolase (18:0/18:1(9Z)/18:1(9Z)) (TAGAH1801819Z1819Z)
   H2O + Triacylglycerol (18:0/18:1(9Z)/18:1(9Z)) → 1,2-Diacyl-sn-glycerol (1-octadecanoyl,2-(9Z)-octadecenoyl, 18:0/18:1(9Z)) + H+ + Octadecenoate (18:1(9Z))  (cytosol)
   Genes: CRv4_Au5_s1_g1020_t1 or CRv4_Au5_s1_g2116_t1 or CRv4_Au5_s14_g5292_t1 or CRv4_Au5_s14_g5372_t1 or CRv4_Au5_s2_g9351_t1 or CRv4_Au5_s3_g11014_t1 or CRv4_Au5_s5_g12039_t1 or CRv4_Au5_s6_g12901_t1 or CRv4_Au5_s7_g13939_t1 or CRv4_Au5_s27_g10015_t1

40. Acyl-CoA: diacylglycerol acyltransferase (16:0) (ACOADAGAT1801819Z160)
   1,2-Diacyl-sn-glycerol (1-octadecanoyl,2-(9Z)-octadecenoyl, 18:0/18:1(9Z)) + Palmitoyl-CoA (n-C16:0CoA) → CoA + Triacylglycerol (18:0/18:1(9Z)/16:0)  (cytosol)
   Genes: CRv4_Au5_s1_g1886_t1 or CRv4_Au5_s12_g4218_t1 or CRv4_Au5_s3_g11242_t1

41. Triacylglycerol acylhydrolase (18:0/18:1(9Z)/16:0) (TAGAH1801819Z160)
   H2O + Triacylglycerol (18:0/18:1(9Z)/16:0) → 1,2-Diacyl-sn-glycerol (1-octadecanoyl,2-(9Z)-octadecenoyl, 18:0/18:1(9Z)) + H+ + Hexadecanoate (n-C16:0)  (cytosol)
   Genes: CRv4_Au5_s1_g1020_t1 or CRv4_Au5_s1_g2116_t1 or CRv4_Au5_s14_g5292_t1 or CRv4_Au5_s14_g5372_t1 or CRv4_Au5_s2_g9351_t1 or CRv4_Au5_s3_g11014_t1 or CRv4_Au5_s5_g12039_t1 or CRv4_Au5_s6_g12901_t1 or CRv4_Au5_s7_g13939_t1 or CRv4_Au5_s27_g10015_t1

42. Acyl-CoA: diacylglycerol acyltransferase (18:0) (ACOADAGAT1801819Z180)
   1,2-Diacyl-sn-glycerol (1-octadecanoyl,2-(9Z)-octadecenoyl, 18:0/18:1(9Z)) + Octadecanoyl-coa → CoA + Triacylglycerol (18:0/18:1(9Z)/18:0)  (cytosol)
   Genes: CRv4_Au5_s1_g1886_t1 or CRv4_Au5_s12_g4218_t1 or CRv4_Au5_s3_g11242_t1

43. Triacylglycerol acylhydrolase (18:0/18:1(9Z)/18:0) (TAGAH1801819Z180)
   H2O + Triacylglycerol (18:0/18:1(9Z)/18:0) → 1,2-Diacyl-sn-glycerol (1-octadecanoyl,2-(9Z)-octadecenoyl, 18:0/18:1(9Z)) + H+ + Octadecanoate (n-C18:0)  (cytosol)
   Genes: CRv4_Au5_s1_g1020_t1 or CRv4_Au5_s1_g2116_t1 or CRv4_Au5_s14_g5292_t1 or CRv4_Au5_s14_g5372_t1 or CRv4_Au5_s2_g9351_t1 or CRv4_Au5_s3_g11014_t1 or CRv4_Au5_s5_g12039_t1 or CRv4_Au5_s6_g12901_t1 or CRv4_Au5_s7_g13939_t1 or CRv4_Au5_s27_g10015_t1

44. Acyl-CoA: diacylglycerol acyltransferase (18:1(11Z)) (ACOADAGAT1801819Z18111Z)
   1,2-Diacyl-sn-glycerol (1-octadecanoyl,2-(9Z)-octadecenoyl, 18:0/18:1(9Z)) + (11Z)-octadecenoyl-coa → CoA + Triacylglycerol (18:0/18:1(9Z)/18:1(11Z))  (cytosol)
   Genes: CRv4_Au5_s1_g1886_t1 or CRv4_Au5_s12_g4218_t1 or CRv4_Au5_s3_g11242_t1

45. Triacylglycerol acylhydrolase (18:0/18:1(9Z)/18:1(11Z)) (TAGAH1801819Z18111Z)
   H2O + Triacylglycerol (18:0/18:1(9Z)/18:1(11Z)) → 1,2-Diacyl-sn-glycerol (1-octadecanoyl,2-(9Z)-octadecenoyl, 18:0/18:1(9Z)) + H+ + Octadecenoate (n-C18:1)  (cytosol)
   Genes: CRv4_Au5_s1_g1020_t1 or CRv4_Au5_s1_g2116_t1 or CRv4_Au5_s14_g5292_t1 or CRv4_Au5_s14_g5372_t1 or CRv4_Au5_s2_g9351_t1 or CRv4_Au5_s3_g11014_t1 or CRv4_Au5_s5_g12039_t1 or CRv4_Au5_s6_g12901_t1 or CRv4_Au5_s7_g13939_t1 or CRv4_Au5_s27_g10015_t1

46. Acyl-CoA: diacylglycerol acyltransferase (18:1(9Z)) (ACOADAGAT1801819Z1819Z)
   1,2-Diacyl-sn-glycerol (1-octadecanoyl,2-(9Z)-octadecenoyl, 18:0/18:1(9Z)) + (9Z)-octadecenoyl-coa → CoA + Triacylglycerol (18:0/18:1(9Z)/18:1(9Z))  (cytosol)
   Genes: CRv4_Au5_s1_g1886_t1 or CRv4_Au5_s12_g4218_t1 or CRv4_Au5_s3_g11242_t1

47. Acyl-CoA: diacylglycerol acyltransferase (18:3(5Z,9Z,12Z)) (ACOADAGAT1801819Z1835Z9Z12Z)
   1,2-Diacyl-sn-glycerol (1-octadecanoyl,2-(9Z)-octadecenoyl, 18:0/18:1(9Z)) + Pinolenyl-coa → CoA + Triacylglycerol (18:0/18:1(9Z)/18:3(5Z,9Z,12Z))  (cytosol)
   Genes: CRv4_Au5_s1_g1886_t1 or CRv4_Au5_s12_g4218_t1 or CRv4_Au5_s3_g11242_t1

48. Triacylglycerol acylhydrolase (18:0/18:1(9Z)/18:3(5Z,9Z,12Z)) (TAGAH1801819Z1835Z9Z12Z)
   H2O + Triacylglycerol (18:0/18:1(9Z)/18:3(5Z,9Z,12Z)) → 1,2-Diacyl-sn-glycerol (1-octadecanoyl,2-(9Z)-octadecenoyl, 18:0/18:1(9Z)) + H+ + Pinolenic acid (18:3(5Z,9Z,12Z))  (cytosol)
   Genes: CRv4_Au5_s1_g1020_t1 or CRv4_Au5_s1_g2116_t1 or CRv4_Au5_s14_g5292_t1 or CRv4_Au5_s14_g5372_t1 or CRv4_Au5_s2_g9351_t1 or CRv4_Au5_s3_g11014_t1 or CRv4_Au5_s5_g12039_t1 or CRv4_Au5_s6_g12901_t1 or CRv4_Au5_s7_g13939_t1 or CRv4_Au5_s27_g10015_t1

49. Acyl-CoA: diacylglycerol acyltransferase (18:4(5Z,9Z,12Z,15Z)) (ACOADAGAT1801819Z1845Z9Z12Z15Z)
   1,2-Diacyl-sn-glycerol (1-octadecanoyl,2-(9Z)-octadecenoyl, 18:0/18:1(9Z)) + Coniferonyl-coa → CoA + Triacylglycerol (18:0/18:1(9Z)/18:4(5Z,9Z,12Z,15Z))  (cytosol)
   Genes: CRv4_Au5_s1_g1886_t1 or CRv4_Au5_s12_g4218_t1 or CRv4_Au5_s3_g11242_t1

50. Triacylglycerol acylhydrolase (18:0/18:1(9Z)/18:4(5Z,9Z,12Z,15Z)) (TAGAH1801819Z1845Z9Z12Z15Z)
   H2O + Triacylglycerol (18:0/18:1(9Z)/18:4(5Z,9Z,12Z,15Z)) → 1,2-Diacyl-sn-glycerol (1-octadecanoyl,2-(9Z)-octadecenoyl, 18:0/18:1(9Z)) + Coniferonic acid (18:4(5Z,9Z,12Z,15Z))  (cytosol)
   Genes: CRv4_Au5_s1_g1020_t1 or CRv4_Au5_s1_g2116_t1 or CRv4_Au5_s14_g5292_t1 or CRv4_Au5_s14_g5372_t1 or CRv4_Au5_s2_g9351_t1 or CRv4_Au5_s3_g11014_t1 or CRv4_Au5_s5_g12039_t1 or CRv4_Au5_s6_g12901_t1 or CRv4_Au5_s7_g13939_t1 or CRv4_Au5_s27_g10015_t1

51. Diacylglycerol kinase (18:0/18:1(9Z)) (DAGK1801819Z)
   1,2-Diacyl-sn-glycerol (1-octadecanoyl,2-(9Z)-octadecenoyl, 18:0/18:1(9Z)) + ATP → ADP + H+ + 1-octadecanoyl,2-(9Z)-octadecenoyl-sn-glycerol 3-phosphate  (cytosol)
   Genes: CRv4_Au5_s7_g13684_t1

52. Phosphatidate phosphatase (18:0/18:1(9Z)) (PAPA1801819Z)
   H2O + 1-octadecanoyl,2-(9Z)-octadecenoyl-sn-glycerol 3-phosphate → 1,2-Diacyl-sn-glycerol (1-octadecanoyl,2-(9Z)-octadecenoyl, 18:0/18:1(9Z)) + Phosphate  (cytosol)

53. 1,2-diacyl-sn-glycerol acylhydrolase (18:0/18:1(9Z)) (DAGAH1801819Z)
   1,2-Diacyl-sn-glycerol (1-octadecanoyl,2-(9Z)-octadecenoyl, 18:0/18:1(9Z)) + H2O → H+ + 1-monoacylglycerol (18:0) + Octadecenoate (18:1(9Z))  (cytosol)
   Genes: CRv4_Au5_s1_g1020_t1 or CRv4_Au5_s1_g2116_t1 or CRv4_Au5_s14_g5292_t1 or CRv4_Au5_s14_g5372_t1 or CRv4_Au5_s2_g9351_t1 or CRv4_Au5_s3_g11014_t1 or CRv4_Au5_s5_g12039_t1 or CRv4_Au5_s6_g12901_t1 or CRv4_Au5_s7_g13939_t1 or CRv4_Au5_s27_g10015_t1

54. 1-acylglycerol acylhydrolase (18:0) (MAGAH180)
   H2O + 1-monoacylglycerol (18:0) → Glycerol + H+ + Octadecanoate (n-C18:0)  (cytosol)
   Genes: CRv4_Au5_s1_g1537_t1 or CRv4_Au5_s1_g1743_t1

55. Long-chain acyl-CoA synthetase (18:0) (FACOAL180_1)
   ATP + CoA + Octadecanoate (n-C18:0) → AMP + Octadecanoyl-coa + Diphosphate  (cytosol)
   Genes: CRv4_Au5_s12_g3222_t1 or CRv4_Au5_s13_g4399_t1 or CRv4_Au5_s3_g10787_t1

56. Acyl-CoA: diacylglycerol acyltransferase (18:0) (ACOADAGAT18111Z18111Z180)
   1,2-Diacyl-sn-glycerol (1,2-di-(11Z)-octadecenoyl, 18:1(11Z)/18:1(11Z)) + Octadecanoyl-coa → CoA + Triacylglycerol (18:1(11Z)/18:1(11Z)/18:0)  (cytosol)
   Genes: CRv4_Au5_s1_g1886_t1 or CRv4_Au5_s12_g4218_t1 or CRv4_Au5_s3_g11242_t1

57. Triacylglycerol acylhydrolase (18:1(11Z)/18:1(11Z)/18:0) (TAGAH18111Z18111Z180)
   H2O + Triacylglycerol (18:1(11Z)/18:1(11Z)/18:0) → 1,2-Diacyl-sn-glycerol (1,2-di-(11Z)-octadecenoyl, 18:1(11Z)/18:1(11Z)) + H+ + Octadecanoate (n-C18:0)  (cytosol)
   Genes: CRv4_Au5_s1_g1020_t1 or CRv4_Au5_s1_g2116_t1 or CRv4_Au5_s14_g5292_t1 or CRv4_Au5_s14_g5372_t1 or CRv4_Au5_s2_g9351_t1 or CRv4_Au5_s3_g11014_t1 or CRv4_Au5_s5_g12039_t1 or CRv4_Au5_s6_g12901_t1 or CRv4_Au5_s7_g13939_t1 or CRv4_Au5_s27_g10015_t1

58. Acyl-CoA: diacylglycerol acyltransferase (16:0) (ACOADAGAT18111Z18111Z160)
   1,2-Diacyl-sn-glycerol (1,2-di-(11Z)-octadecenoyl, 18:1(11Z)/18:1(11Z)) + Palmitoyl-CoA (n-C16:0CoA) → CoA + Triacylglycerol (18:1(11Z)/18:1(11Z)/16:0)  (cytosol)
   Genes: CRv4_Au5_s1_g1886_t1 or CRv4_Au5_s12_g4218_t1 or CRv4_Au5_s3_g11242_t1

59. Triacylglycerol acylhydrolase (18:1(11Z)/18:1(11Z)/16:0) (TAGAH18111Z18111Z160)
   H2O + Triacylglycerol (18:1(11Z)/18:1(11Z)/16:0) → 1,2-Diacyl-sn-glycerol (1,2-di-(11Z)-octadecenoyl, 18:1(11Z)/18:1(11Z)) + H+ + Hexadecanoate (n-C16:0)  (cytosol)
   Genes: CRv4_Au5_s1_g1020_t1 or CRv4_Au5_s1_g2116_t1 or CRv4_Au5_s14_g5292_t1 or CRv4_Au5_s14_g5372_t1 or CRv4_Au5_s2_g9351_t1 or CRv4_Au5_s3_g11014_t1 or CRv4_Au5_s5_g12039_t1 or CRv4_Au5_s6_g12901_t1 or CRv4_Au5_s7_g13939_t1 or CRv4_Au5_s27_g10015_t1

60. Acyl-CoA: diacylglycerol acyltransferase (18:1(11Z)) (ACOADAGAT18111Z18111Z18111Z)
   1,2-Diacyl-sn-glycerol (1,2-di-(11Z)-octadecenoyl, 18:1(11Z)/18:1(11Z)) + (11Z)-octadecenoyl-coa → CoA + Triacylglycerol (18:1(11Z)/18:1(11Z)/18:1(11Z))  (cytosol)
   Genes: CRv4_Au5_s1_g1886_t1 or CRv4_Au5_s12_g4218_t1 or CRv4_Au5_s3_g11242_t1

61. Triacylglycerol acylhydrolase (18:1(11Z)/18:1(11Z)/18:1(11Z)) (TAGAH18111Z18111Z18111Z)
   H2O + Triacylglycerol (18:1(11Z)/18:1(11Z)/18:1(11Z)) → 1,2-Diacyl-sn-glycerol (1,2-di-(11Z)-octadecenoyl, 18:1(11Z)/18:1(11Z)) + H+ + Octadecenoate (n-C18:1)  (cytosol)
   Genes: CRv4_Au5_s1_g1020_t1 or CRv4_Au5_s1_g2116_t1 or CRv4_Au5_s14_g5292_t1 or CRv4_Au5_s14_g5372_t1 or CRv4_Au5_s2_g9351_t1 or CRv4_Au5_s3_g11014_t1 or CRv4_Au5_s5_g12039_t1 or CRv4_Au5_s6_g12901_t1 or CRv4_Au5_s7_g13939_t1 or CRv4_Au5_s27_g10015_t1

62. Acyl-CoA: diacylglycerol acyltransferase (18:1(9Z)) (ACOADAGAT18111Z18111Z1819Z)
   1,2-Diacyl-sn-glycerol (1,2-di-(11Z)-octadecenoyl, 18:1(11Z)/18:1(11Z)) + (9Z)-octadecenoyl-coa → CoA + Triacylglycerol (18:1(11Z)/18:1(11Z)/18:1(9Z))  (cytosol)
   Genes: CRv4_Au5_s1_g1886_t1 or CRv4_Au5_s12_g4218_t1 or CRv4_Au5_s3_g11242_t1

63. Triacylglycerol acylhydrolase (18:1(11Z)/18:1(11Z)/18:1(9Z)) (TAGAH18111Z18111Z1819Z)
   H2O + Triacylglycerol (18:1(11Z)/18:1(11Z)/18:1(9Z)) → 1,2-Diacyl-sn-glycerol (1,2-di-(11Z)-octadecenoyl, 18:1(11Z)/18:1(11Z)) + H+ + Octadecenoate (18:1(9Z))  (cytosol)
   Genes: CRv4_Au5_s1_g1020_t1 or CRv4_Au5_s1_g2116_t1 or CRv4_Au5_s14_g5292_t1 or CRv4_Au5_s14_g5372_t1 or CRv4_Au5_s2_g9351_t1 or CRv4_Au5_s3_g11014_t1 or CRv4_Au5_s5_g12039_t1 or CRv4_Au5_s6_g12901_t1 or CRv4_Au5_s7_g13939_t1 or CRv4_Au5_s27_g10015_t1

64. Acyl-CoA: diacylglycerol acyltransferase (18:3(5Z,9Z,12Z)) (ACOADAGAT18111Z18111Z1835Z9Z12Z)
   1,2-Diacyl-sn-glycerol (1,2-di-(11Z)-octadecenoyl, 18:1(11Z)/18:1(11Z)) + Pinolenyl-coa → CoA + Triacylglycerol (18:1(11Z)/18:1(11Z)/18:3(5Z,9Z,12Z))  (cytosol)
   Genes: CRv4_Au5_s1_g1886_t1 or CRv4_Au5_s12_g4218_t1 or CRv4_Au5_s3_g11242_t1

65. Triacylglycerol acylhydrolase (18:1(11Z)/18:1(11Z)/18:3(5Z,9Z,12Z)) (TAGAH18111Z18111Z1835Z9Z12Z)
   H2O + Triacylglycerol (18:1(11Z)/18:1(11Z)/18:3(5Z,9Z,12Z)) → 1,2-Diacyl-sn-glycerol (1,2-di-(11Z)-octadecenoyl, 18:1(11Z)/18:1(11Z)) + H+ + Pinolenic acid (18:3(5Z,9Z,12Z))  (cytosol)
   Genes: CRv4_Au5_s1_g1020_t1 or CRv4_Au5_s1_g2116_t1 or CRv4_Au5_s14_g5292_t1 or CRv4_Au5_s14_g5372_t1 or CRv4_Au5_s2_g9351_t1 or CRv4_Au5_s3_g11014_t1 or CRv4_Au5_s5_g12039_t1 or CRv4_Au5_s6_g12901_t1 or CRv4_Au5_s7_g13939_t1 or CRv4_Au5_s27_g10015_t1

66. Acyl-CoA: diacylglycerol acyltransferase (18:4(5Z,9Z,12Z,15Z)) (ACOADAGAT18111Z18111Z1845Z9Z12Z15Z)
   1,2-Diacyl-sn-glycerol (1,2-di-(11Z)-octadecenoyl, 18:1(11Z)/18:1(11Z)) + Coniferonyl-coa → CoA + Triacylglycerol (18:1(11Z)/18:1(11Z)/18:4(5Z,9Z,12Z,15Z))  (cytosol)
   Genes: CRv4_Au5_s1_g1886_t1 or CRv4_Au5_s12_g4218_t1 or CRv4_Au5_s3_g11242_t1

67. Triacylglycerol acylhydrolase (18:1(11Z)/18:1(11Z)/18:4(5Z,9Z,12Z,15Z)) (TAGAH18111Z18111Z1845Z9Z12Z15Z)
   H2O + Triacylglycerol (18:1(11Z)/18:1(11Z)/18:4(5Z,9Z,12Z,15Z)) → 1,2-Diacyl-sn-glycerol (1,2-di-(11Z)-octadecenoyl, 18:1(11Z)/18:1(11Z)) + Coniferonic acid (18:4(5Z,9Z,12Z,15Z))  (cytosol)
   Genes: CRv4_Au5_s1_g1020_t1 or CRv4_Au5_s1_g2116_t1 or CRv4_Au5_s14_g5292_t1 or CRv4_Au5_s14_g5372_t1 or CRv4_Au5_s2_g9351_t1 or CRv4_Au5_s3_g11014_t1 or CRv4_Au5_s5_g12039_t1 or CRv4_Au5_s6_g12901_t1 or CRv4_Au5_s7_g13939_t1 or CRv4_Au5_s27_g10015_t1

68. Diacylglycerol kinase (18:1(11Z)/18:1(11Z)) (DAGK181_1)
   1,2-Diacyl-sn-glycerol (1,2-di-(11Z)-octadecenoyl, 18:1(11Z)/18:1(11Z)) + ATP → ADP + H+ + 1-(11Z)-octadecenoyl,2-(11Z)-octadecenoyl-sn-glycerol 3-phosphate  (cytosol)
   Genes: CRv4_Au5_s7_g13684_t1

69. Phospholipid: diacylglycerol acyltransferase (18:1(11Z)) (PLDAGAT16018111Z18111Z2)
   1,2-Diacyl-sn-glycerol (1-hexadecanoyl,2-(11Z)-octadecenoyl, 16:0/18:1(11Z)) + 1-(11Z)-octadecenoyl,2-(11Z)-octadecenoyl-sn-glycerol 3-phosphate → 1-octadec-11-enoyl-sn-glycerol 3-phosphate + Triacylglycerol (16:0/18:1(11Z)/18:1(11Z))  (cytosol)
   Genes: CRv4_Au5_s2_g8928_t1

70. 1-octadec-11-enoyl-sn-glycerol 3-phosphate O-acyltransferase (n-C16:0) (CoA substrate) (AGPATCOA18111Z160)
   1-octadec-11-enoyl-sn-glycerol 3-phosphate + Palmitoyl-CoA (n-C16:0CoA) → CoA + 1-(11Z)-octadecenoyl,2-hexadecanoyl-sn-glycerol 3-phosphate  (cytosol)
   Genes: CRv4_Au5_s2_g9504_t1

71. Phospholipid: diacylglycerol acyltransferase (16:0) (PLDAGAT16018111Z1601)
   1,2-Diacyl-sn-glycerol (1-hexadecanoyl,2-(11Z)-octadecenoyl, 16:0/18:1(11Z)) + 1-(11Z)-octadecenoyl,2-hexadecanoyl-sn-glycerol 3-phosphate → 1-octadec-11-enoyl-sn-glycerol 3-phosphate + Triacylglycerol (16:0/18:1(11Z)/16:0)  (cytosol)
   Genes: CRv4_Au5_s2_g8928_t1

72. 1-octadec-11-enoyl-sn-glycerol 3-phosphate O-acyltransferase ((11Z)-C18:1) (CoA substrate) (AGPATCOA18111Z18111Z)
   1-octadec-11-enoyl-sn-glycerol 3-phosphate + (11Z)-octadecenoyl-coa → CoA + 1-(11Z)-octadecenoyl,2-(11Z)-octadecenoyl-sn-glycerol 3-phosphate  (cytosol)
   Genes: CRv4_Au5_s2_g9504_t1

73. Phosphatidate phosphatase (18:1(11Z)/18:1(11Z)) (PAPA181_1)
   H2O + 1-(11Z)-octadecenoyl,2-(11Z)-octadecenoyl-sn-glycerol 3-phosphate → 1,2-Diacyl-sn-glycerol (1,2-di-(11Z)-octadecenoyl, 18:1(11Z)/18:1(11Z)) + Phosphate  (cytosol)

74. Betaine lipid synthase (3-amino-3-carboxypropyltransferase) (18:1(11Z)/18:1(11Z)) (ACPT18111Z18111Z)
   1,2-Diacyl-sn-glycerol (1,2-di-(11Z)-octadecenoyl, 18:1(11Z)/18:1(11Z)) + S-Adenosyl-L-methionine → 5-Methylthioadenosine + Diacylglycerolhomoserine (18:1(11Z)/18:1(11Z)) + H+  (cytosol)
   Genes: CRv4_Au5_s7_g13919_t1

75. Betaine lipid synthase (trimethylase) (18:1(11Z)/18:1(11Z)) (TM18111Z18111Z)
   3 S-Adenosyl-L-methionine + Diacylglycerolhomoserine (18:1(11Z)/18:1(11Z)) → 3 S-Adenosyl-L-homocysteine + Diacylglyceryl-N,N,N-trimethylhomoserine (18:1(11Z)/18:1(11Z)) + 3 H+  (cytosol)
   Genes: CRv4_Au5_s7_g13919_t1

76. 1,2-diacyl-sn-glycerol acylhydrolase (18:1(11Z)/18:1(11Z)) (DAGAH18111Z18111Z)
   1,2-Diacyl-sn-glycerol (1,2-di-(11Z)-octadecenoyl, 18:1(11Z)/18:1(11Z)) + H2O → H+ + 1-monoacylglycerol (18:1(11Z)) + Octadecenoate (n-C18:1)  (cytosol)
   Genes: CRv4_Au5_s1_g1020_t1 or CRv4_Au5_s1_g2116_t1 or CRv4_Au5_s14_g5292_t1 or CRv4_Au5_s14_g5372_t1 or CRv4_Au5_s2_g9351_t1 or CRv4_Au5_s3_g11014_t1 or CRv4_Au5_s5_g12039_t1 or CRv4_Au5_s6_g12901_t1 or CRv4_Au5_s7_g13939_t1 or CRv4_Au5_s27_g10015_t1

77. 1-acylglycerol acylhydrolase (18:1(11Z)) (MAGAH18111Z)
   H2O + 1-monoacylglycerol (18:1(11Z)) → Glycerol + H+ + Octadecenoate (n-C18:1)  (cytosol)
   Genes: CRv4_Au5_s1_g1537_t1 or CRv4_Au5_s1_g1743_t1

78. Long-chain acyl-CoA synthetase (18:1(11Z)) (FACOAL18111Z)
   ATP + CoA + Octadecenoate (n-C18:1) → AMP + (11Z)-octadecenoyl-coa + Diphosphate  (cytosol)
   Genes: CRv4_Au5_s12_g3222_t1 or CRv4_Au5_s13_g4399_t1 or CRv4_Au5_s3_g10787_t1

79. Acyl-CoA: diacylglycerol acyltransferase (18:1(11Z)) (ACOADAGAT18111Z1819Z18111Z)
   1,2-Diacyl-sn-glycerol (1-(11Z)-octadecenoyl,2-(9Z)-octadecenoyl, 18:1(11Z)/18:1(9Z)) + (11Z)-octadecenoyl-coa → CoA + Triacylglycerol (18:1(11Z)/18:1(9Z)/18:1(11Z))  (cytosol)
   Genes: CRv4_Au5_s1_g1886_t1 or CRv4_Au5_s12_g4218_t1 or CRv4_Au5_s3_g11242_t1

80. Triacylglycerol acylhydrolase (18:1(11Z)/18:1(9Z)/18:1(11Z)) (TAGAH18111Z1819Z18111Z)
   H2O + Triacylglycerol (18:1(11Z)/18:1(9Z)/18:1(11Z)) → 1,2-Diacyl-sn-glycerol (1-(11Z)-octadecenoyl,2-(9Z)-octadecenoyl, 18:1(11Z)/18:1(9Z)) + H+ + Octadecenoate (n-C18:1)  (cytosol)
   Genes: CRv4_Au5_s1_g1020_t1 or CRv4_Au5_s1_g2116_t1 or CRv4_Au5_s14_g5292_t1 or CRv4_Au5_s14_g5372_t1 or CRv4_Au5_s2_g9351_t1 or CRv4_Au5_s3_g11014_t1 or CRv4_Au5_s5_g12039_t1 or CRv4_Au5_s6_g12901_t1 or CRv4_Au5_s7_g13939_t1 or CRv4_Au5_s27_g10015_t1

81. Acyl-CoA: diacylglycerol acyltransferase (16:0) (ACOADAGAT18111Z1819Z160)
   1,2-Diacyl-sn-glycerol (1-(11Z)-octadecenoyl,2-(9Z)-octadecenoyl, 18:1(11Z)/18:1(9Z)) + Palmitoyl-CoA (n-C16:0CoA) → CoA + Triacylglycerol (18:1(11Z)/18:1(9Z)/16:0)  (cytosol)
   Genes: CRv4_Au5_s1_g1886_t1 or CRv4_Au5_s12_g4218_t1 or CRv4_Au5_s3_g11242_t1

82. Triacylglycerol acylhydrolase (18:1(11Z)/18:1(9Z)/16:0) (TAGAH18111Z1819Z160)
   H2O + Triacylglycerol (18:1(11Z)/18:1(9Z)/16:0) → 1,2-Diacyl-sn-glycerol (1-(11Z)-octadecenoyl,2-(9Z)-octadecenoyl, 18:1(11Z)/18:1(9Z)) + H+ + Hexadecanoate (n-C16:0)  (cytosol)
   Genes: CRv4_Au5_s1_g1020_t1 or CRv4_Au5_s1_g2116_t1 or CRv4_Au5_s14_g5292_t1 or CRv4_Au5_s14_g5372_t1 or CRv4_Au5_s2_g9351_t1 or CRv4_Au5_s3_g11014_t1 or CRv4_Au5_s5_g12039_t1 or CRv4_Au5_s6_g12901_t1 or CRv4_Au5_s7_g13939_t1 or CRv4_Au5_s27_g10015_t1

83. Acyl-CoA: diacylglycerol acyltransferase (18:0) (ACOADAGAT18111Z1819Z180)
   1,2-Diacyl-sn-glycerol (1-(11Z)-octadecenoyl,2-(9Z)-octadecenoyl, 18:1(11Z)/18:1(9Z)) + Octadecanoyl-coa → CoA + Triacylglycerol (18:1(11Z)/18:1(9Z)/18:0)  (cytosol)
   Genes: CRv4_Au5_s1_g1886_t1 or CRv4_Au5_s12_g4218_t1 or CRv4_Au5_s3_g11242_t1

84. Triacylglycerol acylhydrolase (18:1(11Z)/18:1(9Z)/18:0) (TAGAH18111Z1819Z180)
   H2O + Triacylglycerol (18:1(11Z)/18:1(9Z)/18:0) → 1,2-Diacyl-sn-glycerol (1-(11Z)-octadecenoyl,2-(9Z)-octadecenoyl, 18:1(11Z)/18:1(9Z)) + H+ + Octadecanoate (n-C18:0)  (cytosol)
   Genes: CRv4_Au5_s1_g1020_t1 or CRv4_Au5_s1_g2116_t1 or CRv4_Au5_s14_g5292_t1 or CRv4_Au5_s14_g5372_t1 or CRv4_Au5_s2_g9351_t1 or CRv4_Au5_s3_g11014_t1 or CRv4_Au5_s5_g12039_t1 or CRv4_Au5_s6_g12901_t1 or CRv4_Au5_s7_g13939_t1 or CRv4_Au5_s27_g10015_t1

85. Acyl-CoA: diacylglycerol acyltransferase (18:1(9Z)) (ACOADAGAT18111Z1819Z1819Z)
   1,2-Diacyl-sn-glycerol (1-(11Z)-octadecenoyl,2-(9Z)-octadecenoyl, 18:1(11Z)/18:1(9Z)) + (9Z)-octadecenoyl-coa → CoA + Triacylglycerol (18:1(11Z)/18:1(9Z)/18:1(9Z))  (cytosol)
   Genes: CRv4_Au5_s1_g1886_t1 or CRv4_Au5_s12_g4218_t1 or CRv4_Au5_s3_g11242_t1

86. Triacylglycerol acylhydrolase (18:1(11Z)/18:1(9Z)/18:1(9Z)) (TAGAH18111Z1819Z1819Z)
   H2O + Triacylglycerol (18:1(11Z)/18:1(9Z)/18:1(9Z)) → 1,2-Diacyl-sn-glycerol (1-(11Z)-octadecenoyl,2-(9Z)-octadecenoyl, 18:1(11Z)/18:1(9Z)) + H+ + Octadecenoate (18:1(9Z))  (cytosol)
   Genes: CRv4_Au5_s1_g1020_t1 or CRv4_Au5_s1_g2116_t1 or CRv4_Au5_s14_g5292_t1 or CRv4_Au5_s14_g5372_t1 or CRv4_Au5_s2_g9351_t1 or CRv4_Au5_s3_g11014_t1 or CRv4_Au5_s5_g12039_t1 or CRv4_Au5_s6_g12901_t1 or CRv4_Au5_s7_g13939_t1 or CRv4_Au5_s27_g10015_t1

87. Acyl-CoA: diacylglycerol acyltransferase (18:3(5Z,9Z,12Z)) (ACOADAGAT18111Z1819Z1835Z9Z12Z)
   1,2-Diacyl-sn-glycerol (1-(11Z)-octadecenoyl,2-(9Z)-octadecenoyl, 18:1(11Z)/18:1(9Z)) + Pinolenyl-coa → CoA + Triacylglycerol (18:1(11Z)/18:1(9Z)/18:3(5Z,9Z,12Z))  (cytosol)
   Genes: CRv4_Au5_s1_g1886_t1 or CRv4_Au5_s12_g4218_t1 or CRv4_Au5_s3_g11242_t1

88. Triacylglycerol acylhydrolase (18:1(11Z)/18:1(9Z)/18:3(5Z,9Z,12Z)) (TAGAH18111Z1819Z1835Z9Z12Z)
   H2O + Triacylglycerol (18:1(11Z)/18:1(9Z)/18:3(5Z,9Z,12Z)) → 1,2-Diacyl-sn-glycerol (1-(11Z)-octadecenoyl,2-(9Z)-octadecenoyl, 18:1(11Z)/18:1(9Z)) + H+ + Pinolenic acid (18:3(5Z,9Z,12Z))  (cytosol)
   Genes: CRv4_Au5_s1_g1020_t1 or CRv4_Au5_s1_g2116_t1 or CRv4_Au5_s14_g5292_t1 or CRv4_Au5_s14_g5372_t1 or CRv4_Au5_s2_g9351_t1 or CRv4_Au5_s3_g11014_t1 or CRv4_Au5_s5_g12039_t1 or CRv4_Au5_s6_g12901_t1 or CRv4_Au5_s7_g13939_t1 or CRv4_Au5_s27_g10015_t1

89. Acyl-CoA: diacylglycerol acyltransferase (18:4(5Z,9Z,12Z,15Z)) (ACOADAGAT18111Z1819Z1845Z9Z12Z15Z)
   1,2-Diacyl-sn-glycerol (1-(11Z)-octadecenoyl,2-(9Z)-octadecenoyl, 18:1(11Z)/18:1(9Z)) + Coniferonyl-coa → CoA + Triacylglycerol (18:1(11Z)/18:1(9Z)/18:4(5Z,9Z,12Z,15Z))  (cytosol)
   Genes: CRv4_Au5_s1_g1886_t1 or CRv4_Au5_s12_g4218_t1 or CRv4_Au5_s3_g11242_t1

90. Triacylglycerol acylhydrolase (18:1(11Z)/18:1(9Z)/18:4(5Z,9Z,12Z,15Z)) (TAGAH18111Z1819Z1845Z9Z12Z15Z)
   H2O + Triacylglycerol (18:1(11Z)/18:1(9Z)/18:4(5Z,9Z,12Z,15Z)) → 1,2-Diacyl-sn-glycerol (1-(11Z)-octadecenoyl,2-(9Z)-octadecenoyl, 18:1(11Z)/18:1(9Z)) + Coniferonic acid (18:4(5Z,9Z,12Z,15Z))  (cytosol)
   Genes: CRv4_Au5_s1_g1020_t1 or CRv4_Au5_s1_g2116_t1 or CRv4_Au5_s14_g5292_t1 or CRv4_Au5_s14_g5372_t1 or CRv4_Au5_s2_g9351_t1 or CRv4_Au5_s3_g11014_t1 or CRv4_Au5_s5_g12039_t1 or CRv4_Au5_s6_g12901_t1 or CRv4_Au5_s7_g13939_t1 or CRv4_Au5_s27_g10015_t1

91. Diacylglycerol kinase (18:1(11Z)/18:1(9Z)) (DAGK18111Z1819Z)
   1,2-Diacyl-sn-glycerol (1-(11Z)-octadecenoyl,2-(9Z)-octadecenoyl, 18:1(11Z)/18:1(9Z)) + ATP → ADP + H+ + 1-(11Z)-octadecenoyl,2-(9Z)-octadecenoyl-sn-glycerol 3-phosphate  (cytosol)
   Genes: CRv4_Au5_s7_g13684_t1

92. Phosphatidate phosphatase (18:1(11Z)/18:1(9Z)) (PAPA18111Z1819Z)
   H2O + 1-(11Z)-octadecenoyl,2-(9Z)-octadecenoyl-sn-glycerol 3-phosphate → 1,2-Diacyl-sn-glycerol (1-(11Z)-octadecenoyl,2-(9Z)-octadecenoyl, 18:1(11Z)/18:1(9Z)) + Phosphate  (cytosol)

93. 1,2-diacyl-sn-glycerol acylhydrolase (18:1(11Z)/18:1(9Z)) (DAGAH18111Z1819Z)
   1,2-Diacyl-sn-glycerol (1-(11Z)-octadecenoyl,2-(9Z)-octadecenoyl, 18:1(11Z)/18:1(9Z)) + H2O → H+ + 1-monoacylglycerol (18:1(11Z)) + Octadecenoate (18:1(9Z))  (cytosol)
   Genes: CRv4_Au5_s1_g1020_t1 or CRv4_Au5_s1_g2116_t1 or CRv4_Au5_s14_g5292_t1 or CRv4_Au5_s14_g5372_t1 or CRv4_Au5_s2_g9351_t1 or CRv4_Au5_s3_g11014_t1 or CRv4_Au5_s5_g12039_t1 or CRv4_Au5_s6_g12901_t1 or CRv4_Au5_s7_g13939_t1 or CRv4_Au5_s27_g10015_t1

94. Long-chain acyl-CoA synthetase (18:1(9Z)) (FACOAL181_1)
   ATP + CoA + Octadecenoate (18:1(9Z)) → AMP + (9Z)-octadecenoyl-coa + Diphosphate  (cytosol)
   Genes: CRv4_Au5_s12_g3222_t1 or CRv4_Au5_s13_g4399_t1 or CRv4_Au5_s3_g10787_t1